Organism: Burkholderia orbicola (strain AU 1054)

Sub-pathway: chorismate from D-erythrose 4-phosphate and phosphoenolpyruvate
Step 2 of 7: 3-dehydroquinate synthase, gene aroB (Bcen_2714), UniProt Q1BRZ3, EC 4.2.3.4
  7-phospho-2-dehydro-3-deoxy-D-arabino-heptonate = 3-dehydroquinate + phosphate [RHEA:21968]
  Cofactors: Co(2+), Zn(2+), NAD(+)
  Location: Cytoplasm
  Evidence for the pathway: by sequence model
Step 6 of 7: 3-phosphoshikimate 1-carboxyvinyltransferase, gene aroA (Bcen_0566), UniProt Q1BY28, EC 2.5.1.19
  3-phosphoshikimate + phosphoenolpyruvate => 5-O-(1-carboxyvinyl)-3-phosphoshikimate + phosphate [RHEA:21256]
  Location: Cytoplasm
  Function: Catalyzes the transfer of the enolpyruvyl moiety of phosphoenolpyruvate (PEP) to the 5-hydroxyl of shikimate-3-phosphate (S3P) to produce enolpyruvyl shikimate-3-phosphate and inorganic phosphate.
  Evidence for the pathway: by sequence model
Step 7 of 7: Chorismate synthase, gene aroC (Bcen_0978), UniProt Q1BWW8, EC 4.2.3.5
  5-O-(1-carboxyvinyl)-3-phosphoshikimate = chorismate + phosphate [RHEA:21020]
  Cofactors: FMNH2
  Evidence for the pathway: by sequence model

Pathway: chorismate biosynthesis (metabolic intermediate biosynthesis) in Burkholderia orbicola (strain AU 1054).
